Organism: Homo sapiens
EC: 2.7.4.21; 2.7.4.24

Function:
Bifunctional inositol kinase that catalyzes the formation of diphosphoinositol pentakisphosphate (InsP7 or PP-InsP5) and bi-diphosphoinositol tetrakisphosphate (InsP8 or PP2-InsP4). Converts inositolitol hexakisphosphate (InsP6) to InsP7. Also able to convert InsP7 to InsP8. Probably specifically mediates the formation of 4PP-InsP5 and 6PP-InsP5 InsP7 isomers but not of 5PP-IP5 InsP7 isomer. Activated when cells are exposed to hyperosmotic stress.

Reactions catalysed:
5-Diphosphoinositol pentakisphosphate + Adenosine triphosphate => Bisdiphosphoinositol tetrakisphosphate + Adenosine diphosphate

Enzyme or complex: Inositol hexakisphosphate and diphosphoinositol-pentakisphosphate kinase 1 (PPIP5K1, UniProt Q6PFW1)